ZNF16 (zinc finger protein 16)
Signalling relations curated in SPIKE. Organism: Homo sapiens.

- Upstream: ATR regulates (effect not stated) ZNF16 by phosphorylation. Stokes et al (Comb Lab) [Stokes 2007, PMID 18077418]